MNXR206975: reaction in the MetaNetX namespace

Reaction: L-threonine + L-arginine + L-tyrosine = Threonyl-Arginyl-Tyrosine + 2 H2O
Mass and charge balanced.
Compounds:
- L-threonine (MNXM142; chebi:57926), C4H9NO3, charge 0, SMILES C[C@@H](O)[C@H]([NH3+])C(=O)[O-]
- L-arginine (MNXM739527; chebi:32682), C6H15N4O2, charge 1, SMILES NC(=[NH2+])NCCC[C@H]([NH3+])C(=O)[O-]
- L-tyrosine (MNXM76; chebi:58315), C9H11NO3, charge 0, SMILES [NH3+][C@@H](CC1=CC=C(O)C=C1)C(=O)[O-]
- Threonyl-Arginyl-Tyrosine (MNXM1560771; vmhM:thrargtyr), C19H31N6O6, charge 1, SMILES [H]/N=C(/N)NCCCC(N=C(O)C([NH3+])C(C)O)C(O)=NC(CC1=CC=C(O)C=C1)C(=O)O
- H2O (WATER; mnx:WATER), H2O, charge 0, SMILES [H]O[H]

The same reaction in each source database:
- VMH THRARGTYRr: 2 Water + Threonyl-Arginyl-Tyrosine => L-threonine + L-arginine + L-tyrosine
